Class: enzyme

Ligands:
1. rosiptor (activator, activation; human; PMID 23121445)
2. 3 alpha-aminocholestane (inhibitor, inhibition, selective; human; PMID 20200281)

Target: INPP5D
Family: Inositol polyphosphate phosphatases
Genes: human INPP5D; mouse Inpp5d; rat Inpp5d